Regulon: LexA regulon
Species: Cyanothece sp. PCC 7425
Database: RegPrecise 3
Biological process: SOS response
Effector: DNA damage
Regulator family: LexA
Regulator locus tag: Cyan7425_1233
Regulog: LexA - Cyanobacteria
Regulator type: Transcription factor
Regulation mode: repressor
Size: 4 genes in 4 operons
Method: comparative genomics reconstruction; positions are relative to the first gene's start codon

Regulated operons:
- lexA. Site: GATACAAGTGTTCT at -131 (score 4.5). Genes: lexA (Cyan7425_1233): SOS-response repressor and protease LexA (EC 3.4.21.88).
- recA. Site: AGTACGGATATACT at -39 (score 4.5). Genes: recA (Cyan7425_1671): Recombinase A.
- SYNPCC7002_A0856. Site: ACTACACTTGTATT at -52 (score 4.4). Genes: SYNPCC7002_A0856 (Cyan7425_4886): Conserved hypothetical protein, no COGs.
- ssb. Site: AGTACAGGTAAACT at -18 (score 4.1). Genes: ssb (Cyan7425_1469): single-stranded DNA-binding protein.
